Alterations of Ion Homeostasis in Cancer Metastasis: Implications for Treatment
Alterations of Ion Homeostasis in Cancer Metastasis: Implications for Treatment. Gulimirerouzi Fnu, et al. Front Oncol. 2021;11:765329. PMC8721045, F8

Support of cancer invasion by NKCC channels. The pathway displayed is one mechanism to induce Matrix Metalloproteinases and facilitate invasion.
